h1m (ZFIN:ZDB-GENE-030131-5614)
Organism: Danio rerio
Type: Gene Ontology causal activity model

Other statements:
- h1m (located in chromatin) [PMID 18507824]